traf6 (ZFIN:ZDB-GENE-030131-5735)
GO-CAM causal activity model. Organism: Danio rerio.

Annotated activities:
- traf6 acts causally upstream of or within response to bacterium [PMID 15829296]
- traf6 acts causally upstream of or within innate immune response [PMID 20851470]
- traf6 acts causally upstream of or within positive regulation of DNA-templated transcription [PMID 15829296]
- traf6 acts causally upstream of or within response to virus [PMID 15829296]